MNXR135506: reaction in the MetaNetX namespace

Reaction: 7 malonyl-CoA + propanoyl-CoA = 7 CO2 + 3,5,7,9,11,13,15-Heptaoxo-heptadecanoyl-[acp] + 7 CoA
Not balanced or not checked.
Compounds:
- malonyl-CoA (MNXM1106093; chebi:57384), C24H33N7O19P3S, charge -5, SMILES CC(C)(COP(=O)([O-])OP(=O)([O-])OC[C@H]1O[C@@H](N2C=NC3=C2N=CN=C3N)[C@H](O)[C@@H]1OP(=O)([O-])[O-])[C@@H](O)C(=O)NCCC(=O)NCCSC(=O)CC(=O)[O-]
- propanoyl-CoA (MNXM1364266; chebi:57392), C24H36N7O17P3S, charge -4, SMILES CCC(=O)SCCNC(=O)CCNC(=O)[C@H](O)C(C)(C)COP(=O)([O-])OP(=O)([O-])OC[C@H]1O[C@@H](N2C=NC3=C2N=CN=C3N)[C@H](O)[C@@H]1OP(=O)([O-])[O-]
- CO2 (MNXM13; chebi:16526), CO2, charge 0, SMILES O=C=O
- 3,5,7,9,11,13,15-Heptaoxo-heptadecanoyl-[acp] (MNXM23275; chebi:31100), C17H19O8S*, charge 0, SMILES [*]SC(=O)CC(=O)CC(=O)CC(=O)CC(=O)CC(=O)CC(=O)CC(=O)CC
- CoA (MNXM727276; chebi:57287), C21H32N7O16P3S, charge -4, SMILES CC(C)(COP(=O)([O-])OP(=O)([O-])OC[C@H]1O[C@@H](N2C=NC3=C2N=CN=C3N)[C@H](O)[C@@H]1OP(=O)([O-])[O-])[C@@H](O)C(=O)NCCC(=O)NCCS

The same reaction in each source database:
- ModelSEED rxn07126: 7 Malonyl-CoA + Propionyl-CoA = 7 CoA + 7 CO2 + 3,5,7,9,11,13,15-Heptaoxo-heptadecanoyl-[acp]
